BRS3 (Homo sapiens): relations recorded in Comparative Toxicogenomics Database
Pathway Commons computed the links between genes from records about chemicals. Many just mean that two genes share a chemical or a treatment in the cited papers.

BRS3 has its expression controlled by PPARA [PMID 17355223]; TFAP2A [PMID 17355223].
BRS3 is affected by 17beta-estradiol [PMID 31614463]; CGP 52608 [PMID 28238834]; aflatoxin B1 [PMID 27153756]; benzo[a]pyrene [PMID 27901495]; ozone [PMID 16426703, 17355223]; valproic acid [PMID 29154799].
BRS3 is in a complex with PPARA; RORA; TFAP2A.